MIR548F5 (Homo sapiens): relations recorded in Comparative Toxicogenomics Database

MIR548F5 is affected by bisphenol A [PMID 31601247]; crocidolite asbestos [PMID 29523930].